EC 3.4.15.5: Peptidyl-dipeptidase Dcp (BRENDA)
Reaction: Hydrolysis of unblocked, C-terminal dipeptides from oligopeptides, with broad specificity. Does not hydrolyse bonds in which P1' is Pro, or both P1 and P1' are Gly
Class: Hydrolases > Acting on peptide bonds (peptidases) > Peptidyl-dipeptidases
Synonyms: More, Dipeptidyl carboxypeptidase, EC 3.4.15.3, EC 3.4.15.1, DCP, dipeptidylcarboxypeptidase, LdDCP, dipeptidyl carboxypeptidase II, peptidyl-dipeptidase K-26-DCP, K-26-DCP

Protein in Escherichia coli: studied in [Conlin 1995]; K-12 [Henrich 1993]; B [Yaron 1976]; dcp (P24171) [Comellas-Bigler 2005, Cunha 2009]
Natural substrates and products in Escherichia coli: Acetyl-Ala3 + H2O -> ? (the enzyme is required for the utilization of acetyl-Ala3 as a sole nitrogen source) [Conlin 1995]; may have an important function in degradation of intracellular proteins [Conlin 1995]; EcDcp removes dipeptides from the free C-termini of peptides, N-blocked tripeptides and unprotected tetrapeptides [Cunha 2009]
Substrates and products in Escherichia coli: Acetyl-Ala-Ala-Ala + H2O -> Acetyl-Ala + Ala-Ala [Conlin 1995]; enzyme requires a free C terminus, and it cannot hydrolyze bonds in which the peptide nitrogen is donated by proline or in which both amino acids are Gly [Conlin 1995]; 4-Nitrobenzyloxycarbonyl-Gly-(S-4-nitrobenzo-2-oxa-1,3-diazole)-Cys-Gly + H2O -> ? [Henrich 1993]; 4-Nitrobenzyloxycarbonyl-Gly-Phe-Gly + H2O -> ? [Henrich 1993]; Hippuric acid-His-Leu + H2O -> Hippuric acid + His-Leu [Henrich 1993]; Ala-Ala-Ala-Ala + H2O -> Ala-Ala + Ala-Ala [Yaron 1976]; Ala-Ala-Ala-Lys-Phe + H2O -> Ala-Ala-Ala + Lys-Phe [Yaron 1976]; Ala-Ala-Phe-Ala + H2O -> Ala-Ala + Phe-Ala [Yaron 1976]; Ala-Gly-Phe-Ala + H2O -> Ala-Gly + Phe-Ala [Yaron 1976]; Arg-Pro-Pro-Gly-Phe-Ser-Pro-Phe-Arg + H2O -> ? [Yaron 1976]; Benzyloxycarbonyl-Ala-Ala-Ala + H2O -> Benzyloxycarbonyl-Ala + Ala-Ala [Yaron 1976]; Dinitrophenyl-poly-(Pro-Gly-Pro) + H2O -> Gly-Pro + ? [Yaron 1976]; Gly-Ala-Phe-Ala + H2O -> Gly-Ala + Phe-Ala [Yaron 1976]; Gly-Gly-Phe-Ala + H2O -> Gly-Gly + Phe-Ala [Yaron 1976]; Lys-Ala-Ala-Lys-Ala-Ala + H2O -> Lys-Ala + Ala-Lys-Ala-Ala [Yaron 1976]; Lys-Lys-Lys-Lys + H2O -> Lys-Lys + Lys-Lys [Yaron 1976]; the enzyme hydrolyzes the penultimate peptide bond of alpha-N-blocked tripeptides, free tetrapeptides and higher peptides [Yaron 1976]; tert-butyloxycarbonyl-Ala-Ala-Ala + H2O -> tert-butyloxycarbonyl-Ala + Ala-Ala [Yaron 1976]; tert-Butyloxycarbonyl-Ala-Glu-Ala-Ala + H2O -> tert-Butyloxycarbonyl-Ala-Glu + Ala-Ala [Yaron 1976]; angiotensin I + H2O -> DRVYIHPF + His-Leu (i.e. DRVYIHPFHL, hydrolysis at the F-H bond generating angiotensin II) [Cunha 2009]; bradykinin + H2O -> RPPGF + Ser-Pro + Phe-Arg (i.e. RPPGFSPFR, hydrolysis at at sequential cleavage sites releasing the C-terminal dipeptides F-R and S-P) [Cunha 2009]; no activity with Ac-SDKP-OH, o-aminobenzoyl-FRAK(2,4-dinitrophenyl)-NH2, o-aminobenzoyl-SDK(2,4-dinitrophenyl)P-OH and o-aminobenzoyl-APK(2,4-dinitrophenyl)-OH [Cunha 2009]; o-aminobenzoyl-FRAK(2,4-dinitrophenyl)-OH + H2O -> o-aminobenzoyl-FR + AK(2,4-dinitrophenyl)-OH (an ACE substrate, Dcp hydrolyzes at the R-A bond) [Cunha 2009]; o-aminobenzoyl-FRK(2,4-dinitrophenyl)P-OH + H2O -> o-aminobenzoyl-FR + K(2,4-dinitrophenyl)P-OH (an ACE substrate, Dcp hydrolyzes at the R-K bond) [Cunha 2009]; o-aminobenzoyl-LFK(2,4-dinitrophenyl)-OH + H2O -> o-aminobenzoyl-L + FK(2,4-dinitrophenyl)-OH (an ACE substrate, Dcp hydrolyzes at the L-F bond) [Cunha 2009]
Metals and ions in Escherichia coli: Co2+ (activates) [Conlin 1995, Yaron 1976]; Zinc (metallopeptidase) [Conlin 1995]; Ca2+ (activates) [Henrich 1993]; Mn2+ (activates) [Henrich 1993]
Inhibitors (-) in Escherichia coli: captopril [Conlin 1995, Cunha 2009]; EDTA [Conlin 1995, Henrich 1993]; 1,10-phenanthroline [Henrich 1993]; chymostatin [Henrich 1993]; Cu2+ [Henrich 1993]; Ni2+ [Henrich 1993]; pepstatin [Henrich 1993]; trans-epoxysuccinyl-L-leucylamido-(4-guanidino)butane (i.e. E-64) [Henrich 1993]; Trypsin inhibitor (from lima bean and from bovine pancreas) [Henrich 1993]; Zn2+ [Henrich 1993]; (5S)-5-[(N-benzoyl)amino]-4-oxo-6-phenylhexanoyl-L-tryptophan [Cunha 2009]; lisinopril [Cunha 2009]; lisinopril-Trp [Cunha 2009]; inhibition mechanism, molecular modeling, overview [Cunha 2009]
Ki in Escherichia coli: inhibition kinetics, overview [Cunha 2009]; 0.000003 mM for captopril [Cunha 2009]; 0.0008 mM for lisinopril-Trp [Cunha 2009]; 0.0044 mM for lisinopril [Cunha 2009]; 0.022 mM for (5S)-5-[(N-benzoyl)amino]-4-oxo-6-phenylhexanoyl-L-tryptophan [Cunha 2009]
KM in Escherichia coli: 0.1 mM for Lys4 [Yaron 1976]; 0.44 mM for Ala4 [Yaron 1976]; 0.61 mM for Ala-Gly-Phe-Ala [Yaron 1976]; 0.71 mM for tert-butyloxycarbonyl-Ala-Ala-Ala [Yaron 1976]; 1.27 mM for Ala-Ala-Phe-Ala [Yaron 1976]; 1.39 mM for Gly-Ala-Phe-Ala [Yaron 1976]; 6.06 mM for Gly-Gly-Phe-Ala [Yaron 1976]; kinetics, overview [Cunha 2009]; 0.00029 mM for o-aminobenzoyl-FRK(2,4-dinitrophenyl)P-OH (pH 8.0, 37°C, recombinant enzyme) [Cunha 2009]; 0.00066 mM for o-aminobenzoyl-FRAK(2,4-dinitrophenyl)-OH (pH 8.0, 37°C, recombinant enzyme) [Cunha 2009]; 0.00255 mM for o-aminobenzoyl-LFK(2,4-dinitrophenyl)-OH (pH 8.0, 37°C, recombinant enzyme) [Cunha 2009]
kcat in Escherichia coli: 0.81 s-1 for o-aminobenzoyl-FRK(2,4-dinitrophenyl)P-OH (pH 8.0, 37°C, recombinant enzyme) [Cunha 2009]; 1.1 s-1 for o-aminobenzoyl-FRAK(2,4-dinitrophenyl)-OH (pH 8.0, 37°C, recombinant enzyme) [Cunha 2009]; 1.4 s-1 for o-aminobenzoyl-LFK(2,4-dinitrophenyl)-OH (pH 8.0, 37°C, recombinant enzyme) [Cunha 2009]
kcat/KM in Escherichia coli: 538 mM-1 s-1 for o-aminobenzoyl-LFK(2,4-dinitrophenyl)-OH (pH 8.0, 37°C, recombinant enzyme) [Cunha 2009]; 1667 mM-1 s-1 for o-aminobenzoyl-FRAK(2,4-dinitrophenyl)-OH (pH 8.0, 37°C, recombinant enzyme) [Cunha 2009]; 2793 mM-1 s-1 for o-aminobenzoyl-FRK(2,4-dinitrophenyl)P-OH (pH 8.0, 37°C, recombinant enzyme) [Cunha 2009]
Specific activity in Escherichia coli: 6.38 µmol/min/mg [Henrich 1993]
Subunits in Escherichia coli: monomer (1 * 78000, SDS-PAGE) [Conlin 1995]; peptide mapping, overview [Cunha 2009]
Molecular weight in Escherichia coli: 77500 Da (E. coli, calculation from nucleotide sequence) [Conlin 1995]; 78000 Da (1 * 78000, SDS-PAGE) [Conlin 1995]; 97000 Da (E. coli B, gradient PAGE) [Yaron 1976]
pH optimum in Escherichia coli: pI: 5.29, Escherichia coli, 5.06, Salmonella typhimurium [Henrich 1993]; 7.5 (Escherichia coli K-12) [Henrich 1993]; 8.2 [Yaron 1976]; 7.5 [Cunha 2009]
pH range in Escherichia coli: 5-7.5 (pH 5.0: 50% of activity maximum, pH 7.5: activity maximum) [Henrich 1993]; 4-10 (activity range, profile, overview) [Cunha 2009]
Temperature optimum in Escherichia coli: 42 °C [Henrich 1993]; 37 °C (assay at) [Cunha 2009]
Temperature range in Escherichia coli: 37-42 °C (37°C: 75% of activity maximum, 42°C: activity maximum) [Henrich 1993]
Storage in Escherichia coli: -20°C, retains 70% of the original activity after 5 weeks [Yaron 1976]
Crystal structure in Escherichia coli: crystallization in presence of a octapeptide inhibitor, sitting-drop vapor-diffusion procedure, 2.0 A resolution, indication of a ligand-dependent hinge movement mechanism [Comellas-Bigler 2005]
Cloning in Escherichia coli: phylogenetic analysis, expression of His-tagged Dcp in Escherichia coli strain BL21(DE3) [Cunha 2009]
Purification in Escherichia coli: recombinant His-tagged Dcp from Escherichia coli strain BL21(DE3) by nickel affinity chromatography [Cunha 2009]
Names used in Escherichia coli: DCP [Cunha 2009]; Dipeptidyl carboxypeptidase [Cunha 2009]; dipeptidyl carboxypeptidase II [Cunha 2009]; the enzyme belongs to the metallopeptidase family M3 [Cunha 2009]

Protein in Astrosporangium hypotensionis: A0A1L1QK30 (a soil-derived actinobacterium) [Masuyer 2016]
Natural substrates and products in Astrosporangium hypotensionis: human angiotensin I + H2O -> ? (specific cleavage by enzyme K-26-DCP) [Masuyer 2016]
Metals and ions in Astrosporangium hypotensionis: Zn2+ (dependent on, zinc dipeptidyl carboxypeptidase with a single catalytic zinc ion) [Masuyer 2016]
Inhibitors (-) in Astrosporangium hypotensionis: K-26 peptide (peptide K-26 from Astrosporangium hypotensionis is a good inhibitor of human angiotensin-I-converting enzyme (ACE), but a poor inhibitor of Astrosporangium hypotensionis K-26-DCP, binding analysis of K-26 peptide to K-26-DCP enzyme, overview. Ligand K-26 can bind to the active site of K-26-DCP. Unambiguous electron density is visible at the S1-S3 subsites within the substrate-binding channel of the enzyme in the complex crystal structure, structure modelling, overview. Comparison of the binding structure with human ACE) [Masuyer 2016]
IC50 in Astrosporangium hypotensionis: 0.04 mM for K-26 peptide (pH and temperature not specified in the publication) [Masuyer 2016]
Function in Astrosporangium hypotensionis: evolution (the peptidyl-dipeptidase K-26-DCP (K-26-DCP) of Astrosporangium hypotensionis is a zinc dipeptidyl carboxypeptidase (DCP) and an ancestral homologue of human angiotensin-I-converting enzyme (ACE). Enzyme K-26-DCP belongs to the M3 family of metalloproteases, that belong to the gluzincin class of enzymes (MEROPS database), which present a single catalytic zinc ion coordinated by the conserved HEXGH-binding motif. K-26-DCP shares some topological likeness with enzymes from the M2 family) [Masuyer 2016]; metabolism (Astrosporangium hypotensionis has an unusual metabolism and is capable of producing complex peptide secondary metabolites. One of such peptides, K-26, presents a terminal phosphonic acid analogue of tyrosine, (R)-1-amino-2-(4-hydroxyphenyl)-ethylphosphonic acid ((R)-AHEP), and acts as good inhibitor of human angiotensin-I-converting enzyme (ACE), while K-26 is a poor inhibitor of bacterial DCP, including K-26-DCP produced by the same organism) [Masuyer 2016]; the catalytic site is supported by subdomain I and is composed of the classical HEXXH Zn2+ coordination motif, made up by His 463, Glu 464, His 467, and completed by Glu 492. It resides at the centre of the protein deep within the central channel [Masuyer 2016]
Subunits in Astrosporangium hypotensionis: overall K-26-DCP is mostly a bundle of 25 alpha-helices accompanied by a five-stranded beta-sheet in subdomain II and a short double-stranded sheet in subdomain I [Masuyer 2016]
Crystal structure in Astrosporangium hypotensionis: purified enzyme free or in complex with natural microbial tripeptide product K-26, hanging drop vapour diffusion method, mixing of 10 mg/ml protein in 50 mM Tris, pH 8.0, and 150 mM NaCl, with reservoir solution consisting of 0.2 M MgCl2, 0.1 M sodium cacodylate, pH 6.5, and 20% PEG 8000, and equilibration over reservoir solution, at 16°C for 2 days. For the complex with K-26, the protein is preincubated with 5 mM K-26 at room temperature for 1 h before crystallisation. X-ray diffraction structure determination and analysis at 1.80-1.75 A resolution [Masuyer 2016]
Cloning in Astrosporangium hypotensionis: recombinant expression of N-terminally His-tagged enzyme in Escherichia coli strain BL21(DE3) [Masuyer 2016]
Purification in Astrosporangium hypotensionis: recombinant N-terminally His-tagged enzyme from Escherichia coli strain BL21(DE3) by nickel affinity chromatography [Masuyer 2016]
Names used in Astrosporangium hypotensionis: K-26-DCP [Masuyer 2016]; peptidyl-dipeptidase K-26-DCP [Masuyer 2016]

Protein in Salmonella enterica subsp. enterica serovar Typhimurium: studied in [Conlin 1995, Hamilton 1992]
Natural substrates and products in Salmonella enterica subsp. enterica serovar Typhimurium: Acetyl-Ala3 + H2O -> ? (the enzyme is required for the utilization of acetyl-Ala3 as a sole nitrogen source) [Conlin 1995]; may have an important function in degradation of intracellular proteins [Conlin 1995]
Substrates and products in Salmonella enterica subsp. enterica serovar Typhimurium: Acetyl-Ala-Ala-Ala + H2O -> Acetyl-Ala + Ala-Ala [Conlin 1995]; enzyme requires a free C terminus, and it cannot hydrolyze bonds in which the peptide nitrogen is donated by proline or in which both amino acids are Gly [Conlin 1995]
Metals and ions in Salmonella enterica subsp. enterica serovar Typhimurium: Co2+ (activates) [Conlin 1995]; Zinc (metallopeptidase) [Conlin 1995]
Inhibitors (-) in Salmonella enterica subsp. enterica serovar Typhimurium: captopril [Conlin 1995]; EDTA [Conlin 1995]
Molecular weight in Salmonella enterica subsp. enterica serovar Typhimurium: 77270 Da (Salmonella typhimurium, calculation from nucleotide sequence) [Hamilton 1992]

Protein in Leishmania donovani: DCP (Q4KXL2) [Goyal 2006]
Natural substrates and products in Leishmania donovani: dipeptidylcarboxypeptidase plays a role in parasite nutrition [Goyal 2006]
Inhibitors (-) in Leishmania donovani: captopril (significant inhibition at 200 mM. 47% inhibition at 50 nM) [Goyal 2006]
Localisation in Leishmania donovani: cytosol [Goyal 2006]
Source tissue in Leishmania donovani: amastigote [Goyal 2006]; promastigote [Goyal 2006]
Variants in Leishmania donovani: H466A/H470A/Q467A (mutation results in loss of activity) [Goyal 2006]
Cloning in Leishmania donovani: expression in Escherichia coli [Goyal 2006]
Names used in Leishmania donovani: dipeptidylcarboxypeptidase [Goyal 2006]; LdDCP [Goyal 2006]

Protein in Escherichia coli B / ATCC 11303: B [Yaron 1976]
Substrates and products in Escherichia coli B / ATCC 11303: Ala-Ala-Ala-Ala + H2O -> Ala-Ala + Ala-Ala [Yaron 1976]; Benzyloxycarbonyl-Ala-Ala-Ala + H2O -> Benzyloxycarbonyl-Ala + Ala-Ala [Yaron 1976]; Dinitrophenyl-poly-(Pro-Gly-Pro) + H2O -> Gly-Pro + ? [Yaron 1976]; Lys-Lys-Lys-Lys + H2O -> Lys-Lys + Lys-Lys [Yaron 1976]; the enzyme hydrolyzes the penultimate peptide bond of alpha-N-blocked tripeptides, free tetrapeptides and higher peptides [Yaron 1976]

Natural substrates and products in Escherichia coli TN3080: Acetyl-Ala3 + H2O -> ? (the enzyme is required for the utilization of acetyl-Ala3 as a sole nitrogen source) [Conlin 1995]; may have an important function in degradation of intracellular proteins [Conlin 1995]
Substrates and products in Escherichia coli TN3080: Acetyl-Ala-Ala-Ala + H2O -> Acetyl-Ala + Ala-Ala [Conlin 1995]; enzyme requires a free C terminus, and it cannot hydrolyze bonds in which the peptide nitrogen is donated by proline or in which both amino acids are Gly [Conlin 1995]

Protein in Astrosporangium hypotensionis K-26: A0A1L1QK30 (a soil-derived actinobacterium) [Masuyer 2016]
Natural substrates and products in Astrosporangium hypotensionis K-26: human angiotensin I + H2O -> ? (specific cleavage by enzyme K-26-DCP) [Masuyer 2016]

References:
[Conlin 1995] Conlin, C.A.; Miller, C.G. Dipeptidyl carboxypeptidase and oligopeptidase A from Escherichia coli and Salmonella typhimurium (1995), Methods Enzymol., 248, 567-579.
[Henrich 1993] Henrich, B.; Becker, S.; Schroeder, U.; Plapp, R. Dcp gene of Escherichia coli: cloning, sequencing, transcript mapping, and characterization of the gene product (1993), J. Bacteriol., 175, 7290-7300.
[Yaron 1976] Yaron, A. Dipeptidyl carboxypeptidase from Escherichia coli (1976), Methods Enzymol., 45, 599-610.
[Hamilton 1992] Hamilton, S.; Miller, C.G. Cloning and nucleotide sequence of the Salmonella typhimurium dcp gene encoding dipeptidyl carboxypeptidase (1992), J. Bacteriol., 174, 1626-1630.
[Comellas-Bigler 2005] Comellas-Bigler, M.; Lang, R.; Bode, W.; Maskos, K. Crystal structure of the E. coli dipeptidyl carboxypeptidase Dcp: further indication of a ligand-dependent hinge movement mechanism (2005), J. Mol. Biol., 349, 99-112.
[Goyal 2006] Goyal, N.; Duncan, R.; Selvapandiyan, A.; Debrabant, A.; Baig Mirza, S.; Nakhasi Hira, L. Cloning and characterization of angiotensin converting enzyme related dipeptidylcarboxypeptidase from Leishmania donovani (2006), Mol. Biochem. Parasitol., 145, 147-157.
[Cunha 2009] Cunha, C.E.; Magliarelli, H.d.e..F.; Paschoalin, T.; Nchinda, A.T.; Lima, J.C.; Juliano, M.A.; Paiva, P.B.; Sturrock, E.D.; Travassos, L.R.; Carmona, A.K. Catalytic properties of recombinant dipeptidyl carboxypeptidase from Escherichia coli: a comparative study with angiotensin I-converting enzyme (2009), Biol. Chem., 390, 931-940.
[Masuyer 2016] Masuyer, G.; Cozier, G.E.; Kramer, G.J.; Bachmann, B.O.; Acharya, K.R. Crystal structure of a peptidyl-dipeptidase K-26-DCP from Actinomycete in complex with its natural inhibitor (2016), FEBS J., 283, 4357-4369 .